IL13RA2: innate immunity interactions
Curated in InnateDB. Organism: Homo sapiens.

- IL13 interacts with IL13RA2 (physical association). protein cross-linking with a bifunctional reagent, renal cell carcinoma cell, PMID 8663118; saturation binding, kidney, PMID 8663118; competition binding, epithelial cell, ovary cell line, PMID 11313257